Pathway: lipoprotein biosynthesis (signal peptide cleavage)
Organism: Bacillus pumilus (strain SAFR-032)

Class: Protein modification

Member: Lipoprotein signal peptidase, gene lspA (BPUM_1444), UniProt A8FD10, EC 3.4.23.36
  Release of signal peptides from bacterial membrane prolipoproteins. Hydrolyzes -Xaa-Yaa-Zaa-|-(S,diacylglyceryl)Cys-, in which Xaa is hydrophobic (preferably Leu), and Yaa (Ala or Ser) and Zaa (Gly or Ala) have small, neutral side chains.
  Location: Cell membrane; Multi-pass membrane protein
  Function: This protein specifically catalyzes the removal of signal peptides from prolipoproteins.
  Evidence for the pathway: by sequence model
